Pathway figure: RAS signaling pathway
Paper: Response and Resistance to RAS inhibition in Cancer. Richard Y. Ebright, et al. Cancer Discov. 2025 Jul 03;15(7). PMC12226231, F1
Text mining of the figure suggests these Homo sapiens genes: GRB2, PTEN, PDK1, TSC2, TSC1, EGFR, FGFR2, KEAP1, NF1, TP53, MYC

Caption: A) Overview of the core RAS signaling pathway, demonstrating activation of both MAPK and PI3K signaling upon RAS activation. B) Overview of putative resistance mechanisms to KRAS inhibitors. Genes and transcriptional programs with alterations associated with resistance are highlighted. See Supplemental Table 1 for specific mutations associated with acquired resistance in patients
